MB327
Rattus norvegicus, Comparative Toxicogenomics Database, MeSH C571852

Effects on cell and tissue processes:
- MB327 analog inhibits the reaction [Soman results in decreased diaphragm contraction], in Diaphragm (PMID 29024789)
- MB327 inhibits the reaction [Soman results in decreased diaphragm contraction], in Diaphragm (PMID 29024789)
